Reaction: Long-chain acyl-CoA + 2 NADPH = 2 NADP(+) + CoA + Long-chain alcohol
Not balanced or not checked.
Compounds:
- Long-chain acyl-CoA (MNXM1106157; seedM:cpd12196)
- NADPH (MNXM738702; chebi:57783), C21H26N7O17P3, charge -4, SMILES NC(=O)C1=CN([C@@H]2O[C@H](COP(=O)([O-])OP(=O)([O-])OC[C@H]3O[C@@H](N4C=NC5=C4N=CN=C5N)[C@H](OP(=O)([O-])[O-])[C@@H]3O)[C@@H](O)[C@H]2O)C=CC1
- NADP(+) (MNXM5; chebi:58349), C21H25N7O17P3, charge -3, SMILES NC(=O)C1=CC=C[N+]([C@@H]2O[C@H](COP(=O)([O-])OP(=O)([O-])OC[C@H]3O[C@@H](N4C=NC5=C4N=CN=C5N)[C@H](OP(=O)([O-])[O-])[C@@H]3O)[C@@H](O)[C@H]2O)=C1
- CoA (MNXM727276; chebi:57287), C21H32N7O16P3S, charge -4, SMILES CC(C)(COP(=O)([O-])OP(=O)([O-])OC[C@H]1O[C@@H](N2C=NC3=C2N=CN=C3N)[C@H](O)[C@@H]1OP(=O)([O-])[O-])[C@@H](O)C(=O)NCCC(=O)NCCS
- Long-chain alcohol (MNXM731262; seedM:cpd11650), CH3O*, charge 0, SMILES [*]C([H])([H])O[H]

The same reaction in each source database:
- ModelSEED: 2 NADPH + 2 H+ + Long-chain acyl-CoA = 2 NADP + CoA + Long-chain alcohol

Names: long-chain acyl-CoA:NADPH reductase; alcohol-forming fatty acyl-CoA reductase (NADPH)
EC numbers: 1.2.1.84 (alcohol-forming fatty acyl-CoA reductase (NADPH))
Source identifiers: ModelSEED rxn40006
MetaNetX MNXR183286
